Relations between molecules in a Homo sapiens pathway from PathBank.
The pairs below are inferred automatically from reactions and complexes. Any citations are for those, not for the pair itself.

- ALOX15 catalyses a step that precedes the step catalysed by GPX1 [PMID 1662607, 2217179, 2318885, 2377602, 2501828, 6816802 and 6 more].
- ALOX5 catalyses a step that precedes the step catalysed by GPX1 [PMID 3006030, 3118366, 3164719, 6816802, 8428933, 10549853 and 3 more]; LTA4H [PMID 1897988, 2995393, 3006030, 3118366, 3164719, 6322165 and 13 more].
- PLA2G4B catalyses a step that precedes the step catalysed by ALOX12, ALOX15, ALOX15B, ALOX5.
- PTGDS catalyses a step that precedes the step catalysed by AKR1C3 [PMID 8093029].
- PTGS1 catalyses a step that precedes the step catalysed by PTGES [PMID 1907252, 10922363, 11847219, 14511332]; PTGIS [PMID 1380156, 1907252, 2120373, 2491846, 4514999, 7947975 and 4 more]; PTGS2 [PMID 1380156, 4514999, 4521806, 4776443, 7947975, 9139685 and 9 more]; TBXAS1 [PMID 945611, 1380156, 1907252, 4514999, 7925341, 7947975 and 4 more].
- PTGS2 catalyses a step that precedes the step catalysed by PTGES [PMID 1907252, 10922363, 11847219, 14511332, 16373578]; PTGIS [PMID 1380156, 1907252, 2120373, 2491846, 4514999, 7947975 and 5 more]; PTGS1 [PMID 1380156, 4514999, 4521806, 4776443, 7947975, 9139685]; TBXAS1 [PMID 945611, 1380156, 4514999, 7925341, 7947975, 9139685 and 4 more].
- 5-HPETE is consumed under control of ALOX5, GPX1.
- Each of Lecithin, PC(14:0/20:4(5Z,8Z,11Z,14Z)), 1-myristoyl-sn-glycero-3-phosphocholine is consumed under control of PLA2G4B.
- 11,12-EET is consumed under control of EPHX2.
- dioxygen is consumed under control of CYP2U1, CYP4A11, CYP4F8.
- prostaglandin E2 is consumed under control of CBR1 [PMID 7005231, 18493841].
- prostaglandin H2 is consumed under control of PRXL2B [PMID 18006499, 20950588]; PTGDS [PMID 20667974]; PTGES [PMID 10922363, 12835322, 18682561]; PTGIS [PMID 15115769, 17641676]; TBXAS1 [PMID 7925341, 11297515, 11465543, 18264100].
- prostaglandin D2 is consumed under control of AKR1C3 [PMID 3862115, 15047184, 19010312, 19997560, 20036328].
- 15(S)-HPETE is consumed under control of CYP2C8; GPX1 [PMID 2501828].
- leukotriene B4 is consumed under control of CYP4F2 [PMID 9539102, 9799565].
- leukotriene A4 is consumed under control of LTA4H [PMID 2995393, 6490615]; LTC4S [PMID 7937884, 8052639].
- arachidonic acid is consumed under control of ALOX12B [PMID 30258081]; ALOX12 [PMID 17027136]; ALOX15B, CYP2E1, CYP2J2, CYP2U1, CYP4F8, PLA2G4B; ALOX15 [PMID 8305483, 23872364]; ALOX5 [PMID 18295198, 18951527, 30258081]; CYP2B6, CYP2C8 [PMID 12675279]; CYP4A11, CYP4F3 [PMID 30259074]; PTGS1 [PMID 9266823, 10718109, 12538810, 12545150, 16141368, 20933508]; PTGS2 [PMID 8621535, 9266823, 10718109, 12538810, 18297109, 21857970 and 1 more].
- glutathione is consumed under control of GPX1 [PMID 10833429, 10919671, 12398934, 12829378, 23152058, 25047527]; LTC4S.
- leukotriene C4 is consumed under control of GGT1 [PMID 6122208, 21447318].
- prostaglandin G2 is consumed under control of PTGS1, PTGS2 [PMID 1380156, 4514999, 7947975, 9139685].
- Each of 11H-14,15-EETA, 15H-11,12-EETA is consumed under control of CYP2C8.
- Each of 14,15-EET, 5,6-EET, 8,9-EET is consumed under control of EPHX2 [PMID 12468260, 15096040].
- 5-HPETE is used to produce 5(S)-HETE, glutathione disulfide, leukotriene A4.
- Each of Lecithin, PC(14:0/20:4(5Z,8Z,11Z,14Z)) is used to produce 1-myristoyl-sn-glycero-3-phosphocholine, arachidonic acid.
- 11,12-EET is used to produce (5Z,8Z,14Z)-11,12-dihydroxyicosatrienoic acid.
- dioxygen is used to produce 20-HETE, water.
- prostaglandin E2 is used to produce prostaglandin F2alpha [PMID 7005231, 18493841]; prostaglandin A2 [PMID 2717650, 5903721].
- prostaglandin I2 is used to produce 6-oxoprostaglandin F1alpha [PMID 15115769].
- prostaglandin H2 is used to produce prostaglandin E2 [PMID 10922363, 12835322, 18682561]; prostaglandin I2 [PMID 15115769, 17641676]; prostaglandin F2alpha [PMID 10622721, 14979715, 16475787, 18006499, 20950588]; prostaglandin D2 [PMID 11672424, 12627223, 20667974]; thromboxane A2 [PMID 7925341, 11465543].
- prostaglandin D2 is used to produce prostaglandin J2 [PMID 11907120]; 11-epi-prostaglandin F2alpha [PMID 3862115, 15047184].
- 12(S)-HPETE is used to produce 12(S)-HETE [PMID 6816802, 8428933, 11115402]; 12-oxo-ETE.
- thromboxane A2 is used to produce thromboxane B2 [PMID 1059088, 11297515].
- 15(S)-HPETE is used to produce 15(S)-HETE [PMID 2501828]; 11H-14,15-EETA, 15H-11,12-EETA, 5,6-Ep-15S-HETE, glutathione disulfide.
- 20-hydroxy-leukotriene B4 is used to produce 20-hydroxy-20-oxoleukotriene B4.
- leukotriene B4 is used to produce 20-hydroxy-leukotriene B4 [PMID 9539102, 9799565]; 12-dehydro-leukotriene B4 [PMID 8394361, 8576264, 9461497].
- leukotriene A4 is used to produce leukotriene B4 [PMID 2995393, 6490615]; leukotriene C4 [PMID 7937884, 8052639].
- arachidonic acid is used to produce 11,12-EET, 12(R)-HPETE, 12(S)-HPETE, 14,15-EET, 15(S)-HPETE, 16(R)-HETE, 19(S)-HETE, 20-HETE, 5,6-EET, 5-HPETE, 8(S)-HPETE, 8,9-EET, 8beta-prostane, Lecithin, PC(14:0/20:4(5Z,8Z,11Z,14Z)), prostaglandin G2, water.
- glutathione is used to produce 15(S)-HETE, 5(S)-HETE, glutathione disulfide, leukotriene C4.
- leukotriene C4 is used to produce L-glutamic acid; leukotriene D4 [PMID 6122208, 21447318].
- prostaglandin J2 is used to produce 13,14-dihydro-Delta(12)-prostaglandin J2 [PMID 11907120].
- prostaglandin C2 is used to produce prostaglandin B2 [PMID 234423, 11301410].
- prostaglandin G2 is used to produce prostaglandin H2 [PMID 1380156, 4514999, 7947975, 9139685].
- prostaglandin A2 is used to produce prostaglandin C2 [PMID 234423, 11301410].
- 13,14-dihydro-Delta(12)-prostaglandin J2 is used to produce 15-deoxy-Delta(12,14)-prostaglandin J2 [PMID 11907120].
- 6-oxoprostaglandin F1alpha is used to produce 6-oxoprostaglandin E1.
- 5(S)-HETE is used to produce 5-oxo-ETE [PMID 1326548].
- thromboxane B2 is used to produce 11-dehydro-thromboxane B2 [PMID 3461463, 3823488, 8200461].
- 8beta-prostane is used to produce 2,3-dinor-8-epi-prostaglandin F1alpha, 2,3-dinor-8-epi-prostaglandin F2alpha.
- 11H-14,15-EETA is used to produce 11,14,15-trihydroxy-(5Z,8Z,12E)-icosatrienoic acid.
- 12(R)-HPETE is used to produce 12(R)-HETE [PMID 6816802, 8428933, 11115402].
- 14,15-EET is used to produce (5Z,8Z,11Z)-14,15-dihydroxyicosatrienoic acid [PMID 12468260, 15096040].
- 15H-11,12-EETA is used to produce 11,12,15-THETA.
- 5,6-EET is used to produce 5,6-DHET [PMID 12468260, 15096040].
- 8(S)-HPETE is used to produce 8(S)-HETE.
- 8,9-EET is used to produce (5Z,11Z,14Z)-8,9-dihydroxyicosatrienoic acid [PMID 12468260, 15096040].
- 5,6-Ep-15S-HETE is used to produce leukotriene A4.
- 1-myristoyl-sn-glycero-3-phosphocholine is used to produce Lecithin, PC(14:0/20:4(5Z,8Z,11Z,14Z)).
- AKR1C3 controls production of 11-epi-prostaglandin F2alpha [PMID 3862115, 15047184].
- ALOX12 controls production of 12(S)-HPETE [PMID 2217179, 2318885, 2377602, 8334154].
- ALOX12B controls production of 12(R)-HPETE [PMID 9618483].
- ALOX15 controls production of 15(S)-HPETE [PMID 1662607, 8334154, 11839751, 17662651, 18570379].
- ALOX15B controls production of 8(S)-HPETE.
- ALOX5 controls production of 5-HPETE; leukotriene A4 [PMID 3006030, 3118366, 3164719].
- CBR1 controls production of prostaglandin F2alpha [PMID 7005231, 18493841].
- CYP2B6 controls production of 11,12-EET [PMID 8651708]; 14,15-EET, 5,6-EET, 8,9-EET [PMID 8631948, 8651708, 8913342, 11451964].
- CYP2C8 controls production of 11,12,15-THETA, 11,14,15-trihydroxy-(5Z,8Z,12E)-icosatrienoic acid, 11H-14,15-EETA, 15H-11,12-EETA, 16(R)-HETE.
- Each of CYP2E1, CYP2J2 controls production of 19(S)-HETE.
- CYP2U1 controls production of 19(S)-HETE, water; 20-HETE [PMID 9618440, 12432928, 14660610, 15258110, 15611369].
- CYP4A11 controls production of water; 20-HETE [PMID 9618440, 12432928, 14660610, 15258110, 15611369, 30259074].
- CYP4F2 controls production of 20-hydroxy-leukotriene B4 [PMID 9539102, 9799565].
- CYP4F3 controls production of 20-HETE [PMID 30259074].
- CYP4F8 controls production of 20-HETE, water.
- EPHX2 controls production of (5Z,11Z,14Z)-8,9-dihydroxyicosatrienoic acid, (5Z,8Z,11Z)-14,15-dihydroxyicosatrienoic acid, (5Z,8Z,14Z)-11,12-dihydroxyicosatrienoic acid, 5,6-DHET [PMID 12468260, 15096040].
- GGT1 controls production of L-glutamic acid; leukotriene D4 [PMID 6122208, 21447318].
- GPX1 controls production of 15(S)-HETE [PMID 2501828]; glutathione disulfide; 5(S)-HETE [PMID 6816802, 8428933, 10549853, 11115402].
- LTA4H controls production of leukotriene B4 [PMID 2827578, 2995393, 6490615, 17371808, 20840853].
- LTC4S controls production of leukotriene C4 [PMID 7937884, 8052639, 10666225].
- PLA2G4B controls production of 1-myristoyl-sn-glycero-3-phosphocholine, Lecithin, PC(14:0/20:4(5Z,8Z,11Z,14Z)), arachidonic acid.
- PRXL2B controls production of prostaglandin F2alpha [PMID 18006499, 20950588].
- PTGDS controls production of prostaglandin D2 [PMID 20667974].
- PTGES controls production of prostaglandin E2 [PMID 10922363, 12835322, 17369862, 18682561, 19428335, 20042640].
- PTGIS controls production of prostaglandin I2 [PMID 15115769, 17641676].
- Each of PTGS1, PTGS2 controls production of prostaglandin H2 [PMID 1380156, 4514999, 7947975, 9139685]; prostaglandin G2 [PMID 4521806, 4776443].
- TBXAS1 controls production of thromboxane A2 [PMID 7925341, 11465543].
- Each of 5-HPETE, 15(S)-HPETE, leukotriene A4 reacts with glutathione.
- dioxygen reacts with arachidonic acid.
- arachidonic acid reacts with 1-myristoyl-sn-glycero-3-phosphocholine.

Genes (29): AKR1C3, ALOX12, ALOX12B, ALOX15, ALOX15B, ALOX5, CBR1, CYP2B6, CYP2C8, CYP2E1, CYP2J2, CYP2U1, CYP4A11, CYP4F2, CYP4F3, CYP4F8, EPHX2, GGT1, GPX1, LTA4H, LTC4S, PLA2G4B, PRXL2B, PTGDS, PTGES, PTGIS, PTGS1, PTGS2, TBXAS1
Small molecules (65): (5Z,11Z,14Z)-8,9-dihydroxyicosatrienoic acid; (5Z,8Z,11Z)-14,15-dihydroxyicosatrienoic acid; (5Z,8Z,14Z)-11,12-dihydroxyicosatrienoic acid; 1-myristoyl-sn-glycero-3-phosphocholine; 11,12,15-THETA; 11,12-EET; 11,14,15-trihydroxy-(5Z,8Z,12E)-icosatrienoic acid; 11-dehydro-thromboxane B2; 11-epi-prostaglandin F2alpha; 11H-14,15-EETA; 12(R)-HETE; 12(R)-HPETE; 12(S)-HETE; 12(S)-HPETE; 12-dehydro-leukotriene B4; 12-oxo-ETE; 13,14-dihydro-Delta(12)-prostaglandin J2; 14,15-EET; 15(S)-HETE; 15(S)-HPETE; 15-deoxy-Delta(12,14)-prostaglandin J2; 15H-11,12-EETA; 16(R)-HETE; 19(S)-HETE; 2,3-dinor-8-epi-prostaglandin F1alpha; 2,3-dinor-8-epi-prostaglandin F2alpha; 20-HETE; 20-hydroxy-20-oxoleukotriene B4; 20-hydroxy-leukotriene B4; 5(S)-HETE; 5,6-DHET; 5,6-EET; 5,6-Ep-15S-HETE; 5-HPETE; 5-oxo-ETE; 6-oxoprostaglandin E1; 6-oxoprostaglandin F1alpha; 8(S)-HETE; 8(S)-HPETE; 8,9-EET; 8beta-prostane; L-glutamic acid; Lecithin; PC(14:0/20:4(5Z,8Z,11Z,14Z)); arachidonic acid; dioxygen; glutathione; glutathione disulfide; leukotriene A4; leukotriene B4; leukotriene C4; leukotriene D4; prostaglandin A2; prostaglandin B2; prostaglandin C2; prostaglandin D2; prostaglandin E2; prostaglandin F2alpha; prostaglandin G2; prostaglandin H2; prostaglandin I2; prostaglandin J2; thromboxane A2; thromboxane B2; water

Pathway: Suprofen Action Pathway